E3 ubiquitin ligase: Traf2 (TNF receptor-associated factor 2)
Species: Mus musculus
Database: UbiBrowser, known E3 ligase substrates
Description: E3 family: RING

Substrates (4):
- Map3k14 (mitogen-activated protein kinase kinase kinase 14): PMID 22199232
- Mlst8 (MTOR associated protein, LST8 homolog (S. cerevisiae)): PMID 28489822
- Src (src proto-oncogene, non-receptor tyrosine kinase): Src undergoes polyinosinic:polycytidylic acid-dependent lysine 63 chain ubiquitination, and TRAF2 is a direct E3 ligase for Src; PMID 31619538
- Traf3 (TNF receptor-associated factor 3): PMID 22199232
